# Hedgehog signaling pathway
KEGG reference pathway map04340
Class: Environmental Information Processing > Signal transduction

The Hedgehog (Hh) signaling pathway has numerous roles in the control of cell proliferation, tissue patterning, stem cell maintenance and development. The primary cilium is an important center for transduction of the Hedgehog signal in vertebrates. In Hh's absence, the Ptch receptor localizes to the cilium, where it inhibits Smo activation. Gli proteins are phosphorylated by PKA, CKI and GSK3B and partially degraded into truncated Gli repressor form (GliR) that suppresses Hh target gene transcription in the nucleus. In Hh's presence, Ptch disappears from the cilium, and activated Smo contributes to the translocation of the protein complex Gli, Sufu, Kif7 to ciliary tip, where Gli dissociates from the negative regulator Sufu. The production of Gli activator form (GliA) occurs and the increased nuclear accumulation of GliA results in activation transcription of Hh target genes.

## Interactions and regulation
  Key: -> activation, -| inhibition, => induced expression, =| repressed expression, --- binding, -+- dissociation, ..> indirect effect, -/- lost interaction, ... state change.
  PTCH1/PTCH2 -| SMO
  GPR161 -> 3',5'-Cyclic AMP
  3',5'-Cyclic AMP -> PKA
  PKA --- CSNK1A group (CSNK1A, CSNK1G, CSNK1D, CSNK1E); GSK3B
  PKA -> GLI1/GLI2/GLI3 (phosphorylation)
  GLI1/GLI2/GLI3 --- SUFU; KIF7
  IHH/DHH/SHH --- DISP1
  HHATL -| HHAT
  IQCE --- the complex of EFCAB7 + EVC1/EVC2
  the complex of ARRB + KIF3A -> GLI1/GLI2/GLI3
  KIF3A --- ARRB
  ARRB --- GPR161
  HHIP -| IHH/DHH/SHH
  IHH/DHH/SHH -> PTCH1/PTCH2; GAS1 group (GAS1, LRP2, BOC, CDON)
  PTCH1/PTCH2 --- GAS1 group
  MEGF8 -| SMO
  MGRN1 -| SMO
  MOSMO -| SMO
  EVC1/EVC2 --- SMO
  SMO -| PKA
  SMO --- ARRB
  ADRBK --- CSNK1A group
  ADRBK -> SMO
  CSNK1A group -> SMO (phosphorylation)
  GLI1/GLI2/GLI3 =| GLI1/GLI2/GLI3; PTCH1/PTCH2; HHIP; CCND1/CCND2; BCL2
  CUL1 --- FBXW1_11
  The complex of CUL1 + FBXW1_11 ubiquitinates GLI1/GLI2/GLI3
  SMURF ubiquitinates PTCH1/PTCH2
  The complex of CUL3 + SPOP ubiquitinates SUFU
  CUL3 --- SPOP
  The complex of SPOP + CUL3 ubiquitinates GLI1/GLI2/GLI3
  GLI1/GLI2/GLI3 => GLI1/GLI2/GLI3; PTCH1/PTCH2; HHIP; CCND1/CCND2; BCL2

## Orthologs on the map
  beta-adrenergic-receptor kinase (ADRBK, GRK, K00910) [EC 2.7.11.15]: human GRK2, GRK3
  apoptosis regulator Bcl-2 (BCL2, K02161): human BCL2
  glycogen synthase kinase 3 beta (GSK3B, K03083) [EC 2.7.11.26]: human GSK3B
  cullin 1 (CUL1, CDC53, K03347): human CUL1; budding yeast CDC53
  F-box and WD-40 domain protein 1/11 (FBXW1_11, BTRC, K03362): human FBXW11, BTRC
  cullin 3 (CUL3, K03869): human CUL3; budding yeast CUL3
  protein kinase A (PKA, K04345) [EC 2.7.11.11]: human PRKACA, PRKACB, PRKACG, PRKX; budding yeast TPK1, TPK3, TPK2
  beta-arrestin (ARRB, K04439): human ARRB1, ARRB2
  G1/S-specific cyclin-D1 (CCND1, K04503): human CCND1
  E3 ubiquitin ligase SMURF1/2 (SMURF, K04678) [EC 2.3.2.26]: human SMURF1, SMURF2
  patched 1 (PTCH1, K06225): human PTCH1
  smoothened (SMO, K06226): human SMO
  suppressor of fused (SUFU, K06229): human SUFU
  zinc finger protein GLI3 (GLI3, K06230): human GLI3
  hedgehog interacting protein (HHIP, K06231): human HHIP
  growth arrest-specific 1 (GAS1, K06232): human GAS1
  low density lipoprotein-related protein 2 (LRP2, K06233): human LRP2
  G protein-coupled receptor 161 (GPR161, K08439): human GPR161
  casein kinase 1, alpha (CSNK1A, K08957) [EC 2.7.11.1]: human CSNK1A1L, CSNK1A1
  casein kinase 1, gamma (CSNK1G, K08958) [EC 2.7.11.1]: human CSNK1G2, CSNK1G3, CSNK1G1
  casein kinase 1, delta (CSNK1D, K08959) [EC 2.7.11.1]: human CSNK1D
  casein kinase 1, epsilon (CSNK1E, K08960) [EC 2.7.11.1]: human TPTEP2-CSNK1E, CSNK1E
  G1/S-specific cyclin-D2 (CCND2, K10151): human CCND2
  kinesin family member 3A (KIF3A, K10394): human KIF3A
  speckle-type POZ protein (SPOP, K10523): human SPOPL, SPOP
  E3 ubiquitin-protein ligase MGRN1 (MGRN1, K10604) [EC 2.3.2.27]: human MGRN1
  patched 2 (PTCH2, K11101): human PTCH2
  sonic hedgehog (SHH, K11988): human SHH
  indian hedgehog (IHH, K11989): human IHH
  desert hedgehog (DHH, K11990): human DHH
  zinc finger protein GLI1 (GLI1, K16797): human GLI1
  zinc finger protein GLI2 (GLI2, K16798): human GLI2
  kinesin family member 7 (KIF7, K18806): human KIF7
  ellis van creveld syndrome protein 1 (EVC1, K19605): human EVC
  ellis van creveld syndrome protein 2 (EVC2, K19608): human EVC2
  brother of CDO (BOC, K20020): human BOC
  cell adhesion molecule-related/down-regulated by oncogenes (CDON, CDO, K20033): human CDON
  modulator of smoothened protein (MOSMO, K23663): human MOSMO
  multipile epidermal growth factor-like domains protein 8 (MEGF8, K23664): human MEGF8
  EF-hand calcium-binding domain-containing protein 7 (EFCAB7, K23852): human EFCAB7
  IQ domain-contaning protein E (IQCE, K24677): human IQCE
  protein-cysteine N-palmitoyltransferase HHAT (HHAT, K24678) [EC 2.3.1.-]: human HHAT
  protein-cysteine N-palmitoyltransferase HHAT-like protein (HHATL, K24679): human HHATL
  protein dispatched 1 (DISP1, K24680): human DISP1
  signal peptide, CUB and EGF-like domain-containing protein 2 (SCUBE2, K24706): human SCUBE2

## Compounds
  3',5'-Cyclic AMP (C00575)

## Network elements (human)
  Hedgehog signaling pathway (N00062)
  Hedgehog signaling pathway, HH ligand secretion (N01537)
  Hedgehog signaling pathway, PTCH coreceptor (N01538)

## Related pathways
  Ubiquitin mediated proteolysis (map04120)

## References
  Xavier GM et al. Hedgehog receptor function during craniofacial development. Dev Biol 415:198-215 (2016) doi:10.1016/j.ydbio.2016.02.009
  Briscoe J and Therond PP. The mechanisms of Hedgehog signalling and its roles in development and disease. Nat Rev Mol Cell Biol 14:416-29 (2013) doi:10.1038/nrm3598
  Alman BA. The role of hedgehog signalling in skeletal health and disease. Nat Rev Rheumatol 11:552-60 (2015) doi:10.1038/nrrheum.2015.84
  Mooney CJ et al. Hedgehog and Resident Vascular Stem Cell Fate. Stem Cells Int 2015:468428 (2015) doi:10.1155/2015/468428
  Sasai N and Briscoe J. Primary cilia and graded Sonic Hedgehog signaling. Wiley Interdiscip Rev Dev Biol 1:753-72 (2012) doi:10.1002/wdev.43
  Heretsch P et al. Modulators of the hedgehog signaling pathway. Bioorg Med Chem 18:6613-24 (2010) doi:10.1016/j.bmc.2010.07.038
  Anderson E et al. Human limb abnormalities caused by disruption of hedgehog signaling. Trends Genet 28:364-73 (2012) doi:10.1016/j.tig.2012.03.012
  Rohatgi R and Scott MP. Cell biology. Arrestin' movement in cilia. Science 320:1726-7 (2008) doi:10.1126/science.1160448
  Yue S et al. Requirement of Smurf-mediated endocytosis of Patched1 in sonic hedgehog signal reception. Elife 3:e02555 (2014) doi:10.7554/eLife.02555
  Ok CY et al. Aberrant activation of the hedgehog signaling pathway in malignant hematological neoplasms. Am J Pathol 180:2-11 (2012) doi:10.1016/j.ajpath.2011.09.009
  Hsia EY et al. Regulation of Hedgehog signaling by ubiquitination. Front Biol (Beijing) 10:203-220 (2015) doi:10.1007/s11515-015-1343-5
  Pusapati GV et al. CRISPR Screens Uncover Genes that Regulate Target Cell Sensitivity to the Morphogen Sonic Hedgehog. Dev Cell 44:113-129.e8 (2018) doi:10.1016/j.devcel.2017.12.003
  Pusapati GV et al. EFCAB7 and IQCE regulate hedgehog signaling by tethering the EVC-EVC2 complex to the base of primary cilia. Dev Cell 28:483-96 (2014) doi:10.1016/j.devcel.2014.01.021
  Rodgers UR et al. Characterization of Hedgehog Acyltransferase Inhibitors Identifies a Small Molecule Probe for Hedgehog Signaling by Cancer Cells. ACS Chem Biol 11:3256-3262 (2016) doi:10.1021/acschembio.6b00896
  PubMed ids linked to this entry: 18583599, 20708941, 22056910, 22534646, 23719536, 23799571, 24582806, 24925320, 26064136, 26077918, 26366162, 26875496, 27779865, 29290584
